Causal activity model. Organism: Saccharomyces cerevisiae S288C.

1. phosphatidate cytidylyltransferase activity, enabled by CDS1 [automatically integrated combinatorial: GO_REF:0000123]
   hydron + 1,2-diacyl-sn-glycerol 3-phosphate + CTP(4-) => CDP-diacylglycerol + diphosphoric acid [GO_REF:0000123]
   occurs in: cytosol [GO_REF:0000123, PMID 2832385]
   part of: CDP-diacylglycerol biosynthetic process [GO_REF:0000123]

Gene products: CDS1

Model: CDP-diacylglycerol biosynthesis